Drug: Pyrithione sodium (USAN)
KEGG drug D05662
Also called: Sodium omadine (TN)

## Properties
* Formula: C5H4NOS. Na
* Exact mass: 148.9911
* Mol weight: 149.15

## Efficacy
* Antibacterial (topical)

## Cross-references
* CAS: 15922-78-8
* PubChem: 47207323
* ChEBI: 201738
* LigandBox: D05662
* NIKKAJI: J66.622J
